RGCC (Homo sapiens): relations recorded in PhosphoSitePlus

RGCC has its phosphorylation controlled by AKT1 [PMID 19162005]; CDK1 [PMID 11687586, 19690332, 21712546, 22617229].